Curated chemical-gene interactions, Comparative Toxicogenomics Database
Organism: Chrysemys picta

Interactions in context:
- the compound inhibits the reaction [[6-fluorotestosterone co-treated with Norgestrel] binds to and results in increased activity of AR protein] (PMID 33049310)
- the compound binds to and results in increased activity of ESR1 protein (PMID 33049310)

Compound: chlorobenzilate (MeSH C004659)
